silphinene + 3 reduced [NADPH--hemoprotein reductase] + 3 O2 = silphinene-15-oate + 3 oxidized [NADPH--hemoprotein reductase] + 4 H2O + 4 H(+)
Rhea reaction RHEA:78675

Left side:
- silphinene: CHEBI:229523; formula C15H24, charge 0; SMILES C[C@@H]1CC[C@H]2C(C)(C)C[C@]3(C)CC=C[C@]123
- 3 x reduced [NADPH--hemoprotein reductase]: GENERIC:11964; reactive part FMNH2 (CHEBI:57618)
- 3 x O2 [dioxygen]: CHEBI:15379; formula O2, charge 0; SMILES O=O
Right side:
- silphinene-15-oate: CHEBI:229528; formula C15H21O2, charge -1; SMILES CC1(C)C[C@]2(C)CC=C[C@@]23[C@H](C(=O)[O-])CC[C@@H]13
- 3 x oxidized [NADPH--hemoprotein reductase]: GENERIC:11965; reactive part FMN (CHEBI:58210)
- 4 x H2O [water]: CHEBI:15377; formula H2O, charge 0; SMILES O
- 4 x H(+) [hydron]: CHEBI:15378; formula H, charge 1; SMILES [H+]
Reaction SMILES (left to right): [H][C@@]12CC[C@@H](C)[C@@]13C=CC[C@@]3(C)CC2(C)C.CC1=C(C)C=C2C(=C1)NC1=C(NC(=O)NC1=O)N2C[C@H](O)[C@H](O)[C@H](O)COP(=O)([O-])[O-].CC1=C(C)C=C2C(=C1)NC1=C(NC(=O)NC1=O)N2C[C@H](O)[C@H](O)[C@H](O)COP(=O)([O-])[O-].CC1=C(C)C=C2C(=C1)NC1=C(NC(=O)NC1=O)N2C[C@H](O)[C@H](O)[C@H](O)COP(=O)([O-])[O-].O=O.O=O.O=O>>[H][C@@]12CC[C@@H](C(=O)[O-])[C@@]13C=CC[C@@]3(C)CC2(C)C.CC1=C(C)C=C2C(=C1)/N=C1/C(=O)[N-]C(=O)N=C1N2C[C@H](O)[C@H](O)[C@H](O)COP(=O)([O-])[O-].CC1=C(C)C=C2C(=C1)/N=C1/C(=O)[N-]C(=O)N=C1N2C[C@H](O)[C@H](O)[C@H](O)COP(=O)([O-])[O-].CC1=C(C)C=C2C(=C1)/N=C1/C(=O)[N-]C(=O)N=C1N2C[C@H](O)[C@H](O)[C@H](O)COP(=O)([O-])[O-].[H]O[H].[H]O[H].[H]O[H].[H]O[H].[H+].[H+].[H+].[H+]
Status: approved, chemically balanced.

Literature: PMID:30908782
